MNXR163547: sulfide:glutathione,quinone oxidoreductase

Reaction: hydrogen sulfide (MNXM1366460) + Quinone (MNXM1776) + glutathione (MNXM490899) = S-sulfanylglutathione (MNXM2032) + a quinol (MNXM4100)
Not balanced or not checked.
Compounds:
- hydrogen sulfide (MNXM1366460; chebi:29919), HS, charge -1, SMILES [H][S-]
- Quinone (MNXM1776; keggC:C15602)
- glutathione (MNXM490899; chebi:57925), C10H16N3O6S, charge -1, SMILES [NH3+][C@@H](CCC(=O)N[C@@H](CS)C(=O)NCC(=O)[O-])C(=O)[O-]
- S-sulfanylglutathione (MNXM2032; chebi:58905), C10H16N3O6S2, charge -1, SMILES [NH3+][C@@H](CCC(=O)N[C@@H](CSS)C(=O)NCC(=O)[O-])C(=O)[O-]
- a quinol (MNXM4100; metacycM:Reduced-Quinones), C6H2O2*4, charge 0, SMILES [*]C1=C([*])C(O)=C([*])C([*])=C1O
EC numbers: 1.8.5.8 (eukaryotic sulfide quinone oxidoreductase)

The same reaction in each source database:
- KEGG R11929 (sulfide:glutathione,quinone oxidoreductase): Hydrogen sulfide + Glutathione + Quinone <=> S-Sulfanylglutathione + Hydroquinone
